C20823 <=> C20819
KEGG reaction R10755

## Equation
C20823 <=> C20819

## Compounds
- C20819 (C20819, C11H18N2O3S)
- C20823 (C20823, C11H16N2O3S)

## Pathways
- Carbapenem biosynthesis (map00332)
- Biosynthesis of secondary metabolites (map01110)

## Comment
- unclear reaction
